Gibberellin A53 (cpd03634) in ModelSEED biochemistry

formula C20H26O5, charge -2, mass 346.0; SMILES C=C1C[C@]23C[C@@]1(O)CC[C@H]2[C@]1(C)CCC[C@@](C)(C(=O)[O-])[C@H]1[C@@H]3C(=O)[O-]; InChIKey CZEMYYICWZPENF-VOLTXKGXSA-L

Synonyms: GA53

KEGG C06094; MetaCyc CPD-695; ChEBI 143954

Formed in:
- Gibberellin A12 <=> Gibberellin A53 (rxn04202)
- Gibberellin A53 aldehyde => Gibberellin A53 (rxn04213)
- O2 + 2 H+ + Gibberellin A12 => H2O + Gibberellin A53 (rxn26502)
- O2 + Gibberellin A12 <=> Gibberellin A53 (rxn30997)
- O2 + Gibberellin A12 + Reduced flavin <=> H2O + H+ + Gibberellin A53 + Flavin (rxn42378)
Consumed in:
- O2 + 2-Oxoglutarate + Gibberellin A53 => CO2 + Succinate + Gibberellin A44 diacid (rxn03453, EC 1.14.11.-, 1.14.11.12)
- O2 + 2-Oxoglutarate + Gibberellin A53 => CO2 + Succinate + GA97 (rxn25929, EC 1.14.11.-)
- O2 + 2-Oxoglutarate + Gibberellin A53 => CO2 + Succinate + Gibberellin 44 (rxn31003)
- 3 O2 + 3 2-Oxoglutarate + Gibberellin A53 => H2O + 3 CO2 + 3 Succinate + H+ + GA17 (rxn54931)
- 3 O2 + 2 2-Oxoglutarate + H+ + Gibberellin A53 => 2 H2O + 3 CO2 + 2 Succinate + gibberellin A20 (rxn54932)